Phosphatidylglycerol biosynthesis in Pongo abelii (Sumatran orangutan) (Pongo pygmaeus abelii)

Class: Phospholipid metabolism

Sub-pathway: phosphatidylglycerol from CDP-diacylglycerol
Step 1 of 2: CDP-diacylglycerol--glycerol-3-phosphate 3-phosphatidyltransferase, mitochondrial, gene PGS1, UniProt Q5R8K7, EC 2.7.8.5
  a CDP-1,2-diacyl-sn-glycerol + sn-glycerol 3-phosphate = a 1,2-diacyl-sn-glycero-3-phospho-(1'-sn-glycero-3'-phosphate) + CMP + H(+) [RHEA:12593]
  Regulation: Activated by calcium and magnesium and inhibited by other bivalent cations.
  Location: Mitochondrion
  Function: Functions in the biosynthesis of the anionic phospholipids phosphatidylglycerol and cardiolipin.
